Organism: Homo sapiens
Location: Membrane; Single-pass membrane protein (Potential)
General function: Involved in heme binding
Specific function: Receptor for steroids (Potential)
Domains: Cyt-b5 (PF00173)

Associated metabolites:
Heme; Fe2+; Progesterone

Gene Ontology:
Function: ion binding; heme binding; iron ion binding; transition metal ion binding; binding; metal ion binding; cation binding

References:
PMID 15489334, PMID 18669648, PMID 19690332, PMID 18691976, PMID 19369195, PMID 17081983, PMID 19413330, PMID 18318008, PMID 9705155

Protein: Membrane-associated progesterone receptor component 2 (gene PGRMC2, UniProt O15173, HMDBP08665, locus 4q26); also called Progesterone membrane-binding protein, Steroid receptor protein DG6